microRNA: hsa-miR-7114-3p
Species: Homo sapiens
Database: miRTarBase
Content: experimentally tested microRNA to target interactions; genes are those of the organism named

Weak evidence from HITS-CLIP, PMID 19536157 (5):
- DHCR24 (24-dehydrocholesterol reductase)
- FLYWCH2 (FLYWCH family member 2)
- KCNMB1 (potassium calcium-activated channel subfamily M regulatory beta subunit 1)
- NFATC4 (nuclear factor of activated T cells 4)
- STK40 (serine/threonine kinase 40)

Weak evidence from HITS-CLIP, PMID 23313552 (3):
ADAM9, ARID1A, MRPL10

Weak evidence from HITS-CLIP, PMID 23824327 (7):
PHETA2, WEE2, NUDT3, TP73, ARL4C, STAT5A, MED28

Weak evidence from PAR-CLIP, HITS-CLIP, PMID 21572407 (1):
SPRY1

Weak evidence from PAR-CLIP, PMID 20371350 (3):
- HSPA5 (heat shock protein family A (Hsp70) member 5)
- IMPG1 (interphotoreceptor matrix proteoglycan 1)
- TFCP2L1 (transcription factor CP2 like 1)

Weak evidence from PAR-CLIP, PMID 21572407 (1):
GFPT1

Weak evidence from PAR-CLIP, PMID 22012620 (4):
ACTN4 PDE4C PHOX2A ZNF93

Weak evidence from PAR-CLIP, PMID 22100165 (2):
PAX8, XRRA1

Weak evidence from PAR-CLIP, PMID 22291592 (4):
SLC71A1 TECPR1 RGS11 PLAAT3

Weak evidence from PAR-CLIP, PMID 23446348 (2):
VAV3, RNF11

Weak evidence from PAR-CLIP, PMID 23592263 (7):
- GPHA2 (glycoprotein hormone subunit alpha 2)
- TXNIP (thioredoxin interacting protein)
- AP3M2 (adaptor related protein complex 3 subunit mu 2)
- ZFYVE26 (zinc finger FYVE-type containing 26)
- COX10 (cytochrome c oxidase assembly factor heme A:farnesyltransferase COX10)
- MTMR4 (myotubularin related protein 4)
- TTLL12 (tubulin tyrosine ligase like 12)

Weak evidence from PAR-CLIP, PMID 24398324 (1):
- REXO1 (RNA exonuclease 1 homolog)

Weak evidence from PAR-CLIP, PMID 26701625 (7):
IER3 NPLOC4 YKT6 CBX5 STK4 HMX1 PPIC

Weak evidence from PAR-CLIP, PMID 27292025 (6):
- ARGFX (arginine-fifty homeobox)
- PRXL2B (peroxiredoxin like 2B)
- STC2 (stanniocalcin 2)
- STX1B (syntaxin 1B)
- SZT2 (SZT2 subunit of KICSTOR complex)
- TOR1B (torsin family 1 member B)
